HH2 (cpd25812) in ModelSEED biochemistry

formula C25H29O5, charge -1, mass 410.0; SMILES CC(C)=CCCC1=CCC2(C)C(=O)c3c(c(C=O)c([O-])c(O)c3C(C)C)C(=O)C2C1; InChIKey BSQZWSGAKJSBOZ-UHFFFAOYSA-M

Synonyms: heliocide H2

MetaCyc CPD-9742

Formed in:
- Myrcene + hemigossypolone <=> 3 H+ + HH2 (rxn25421)
- Myrcene + Acceptor + hemigossypolone <=> HH2 + Donor-H2 (rxn46912)